Pathway figure: Methionine–homocysteine cycle and biosynthesis of betaine
Paper: Investigation of betaine as a novel psychotherapeutic for schizophrenia. Tetsuo Ohnishi, et al. EBioMedicine. 2019 Jul;45:432-446. PMC6642071, F1
Candidate Homo sapiens genes, from OCR of the figure and alias matching: MSRB1, MSRB2, MSRA, BHMT, HLA-DRB1, CHDH, CBS

Caption: Methionine–homocysteine cycle and biosynthesis of betaine. The methionine–homocysteine cycle, betaine biosynthesis pathway, and transsulfation pathway are schematically presented. Met, methionine; SAM, S-adenosylmethionine; Met sulfoxide, methionine sulfoxide; –CH3, methyl group; SAH, S-adenosylhomocysteine; Hcy, homocysteine; methyl-THF, 5-methyltetrahydrofolate; MS, methionine synthase; CBS, cystathionine beta-synthase; CGL, cystathionine beta-lyase; MSRA, methionine sulfoxide reductase A; MSRB1/2, methionine sulfoxide reductase B1/2.
